The FAS-II pathway in M
Slow Onset Inhibition of Bacterial β-Ketoacyl-acyl Carrier Protein Synthases by Thiolactomycin. Carl A. Machutta, et al. J Biol Chem. 2010 Feb 26;285(9):6161-6169. PMC2825411, F1

The FAS-II pathway in M. tuberculosis and the structures of several natural product KAS inhibitors. In M. tuberculosis, the FAS-II pathway elongates the C18+ acyl-CoAs from the FAS-I pathway to C54-C56 fatty acids. The pathway is primed by the CoA-dependent β-ketoacyl-AcpM synthase FabH, which condenses the acyl-CoA with malonyl-AcpM to generate a β-ketoacyl-AcpM. The β-ketoacyl-AcpM is converted into a saturated enoyl-AcpM by the sequential actions of a β-ketoacyl-AcpM reductase (MabA), a dehydrase, and a trans-2-enoyl-AcpM reductase (InhA). Subsequent rounds of elongation are initiated by the KasA or KasB β-ketoacyl-AcpM synthases. KasA is thought to be responsible for the early rounds of fatty acid elongation. Also shown is the malonyl-CoA AcpM transacylase (FabD) responsible for the synthesis of malonyl-AcpM. β-Ketoacyl-AcpM synthase inhibitors include the natural products thiolactomycin, cerulenin, and platensimycin.
